2,6-dihydroxypseudooxynicotine hydrolase
Rhea reaction RHEA:34167

Enzyme classification: EC 3.7.1.19, 2,6-dihydroxypseudooxynicotine hydrolase
Equation: 2,6-dihydroxypseudooxynicotine + H2O = 2,6-dihydroxypyridine + 4-(methylamino)butanoate + H(+)
Left side:
- 2,6-dihydroxypseudooxynicotine [2,6-dihydroxypseudooxynicotinium(1+)]: CHEBI:66944; formula C10H15N2O3, charge 1; SMILES C[NH2+]CCCC(=O)c1ccc(O)nc1O
- H2O [water]: CHEBI:15377; formula H2O, charge 0; SMILES O
Right side:
- 2,6-dihydroxypyridine [pyridine-2,6-diol]: CHEBI:17681; formula C5H5NO2, charge 0; SMILES Oc1cccc(O)n1
- 4-(methylamino)butanoate [4-(methylamino)butyric acid zwitterion]: CHEBI:66882; formula C5H11NO2, charge 0; SMILES C[NH2+]CCCC(=O)[O-]
- H(+) [hydron]: CHEBI:15378; formula H, charge 1; SMILES [H+]
Reaction SMILES (left to right): C[NH2+]CCCC(=O)C1=C(O)N=C(O)C=C1.[H]O[H]>>OC1=CC=CC(O)=N1.C[NH2+]CCCC(=O)[O-].[H+]
Status: approved, chemically balanced.
Cross-references: MetaCyc R181-RXN; KEGG R07515

Enzymes curated in Swiss-Prot (1 proteins, 1 organisms):
- Paenarthrobacter nicotinovorans (Arthrobacter nicotinovorans): 2,6-dihydropseudooxynicotine hydrolase (Q93NG6; experimental; PMID:16321959, PMID:17275835)

Literature: PMID:17275835, PMID:5835946, PMID:16321959
